Equation: tryprostatin A + reduced [NADPH--hemoprotein reductase] + O2 = fumitremorgin C + oxidized [NADPH--hemoprotein reductase] + 2 H2O + H(+)
Left side:
- tryprostatin A: CHEBI:72761; formula C22H27N3O3, charge 0; SMILES COc1ccc2c(C[C@@H]3NC(=O)[C@@H]4CCCN4C3=O)c(CC=C(C)C)[nH]c2c1
- reduced [NADPH--hemoprotein reductase]: GENERIC:11964; reactive part FMNH2 (CHEBI:57618)
- O2 [dioxygen]: CHEBI:15379; formula O2, charge 0; SMILES O=O
Right side:
- fumitremorgin C: CHEBI:72763; formula C22H25N3O3, charge 0; SMILES COc1ccc2c3c([nH]c2c1)[C@H](C=C(C)C)N1C(=O)[C@@H]2CCCN2C(=O)[C@@H]1C3
- oxidized [NADPH--hemoprotein reductase]: GENERIC:11965; reactive part FMN (CHEBI:58210)
- H(+) [hydron]: CHEBI:15378; formula H, charge 1; SMILES [H+]
- 2 x H2O [water]: CHEBI:15377; formula H2O, charge 0; SMILES O
Reaction SMILES (left to right): [H][C@@]12CCCN1C(=O)[C@H](CC1=C(CC=C(C)C)NC3=C1C=CC(OC)=C3)NC2=O.CC1=C(C)C=C2C(=C1)NC1=C(NC(=O)NC1=O)N2C[C@H](O)[C@H](O)[C@H](O)COP(=O)([O-])[O-].O=O>>[H][C@@]12CCCN1C(=O)[C@]1([H])C/C3=C(/NC4=CC(OC)=CC=C43)[C@H](C=C(C)C)N1C2=O.CC1=C(C)C=C2C(=C1)/N=C1/C(=O)[N-]C(=O)N=C1N2C[C@H](O)[C@H](O)[C@H](O)COP(=O)([O-])[O-].[H]O[H].[H]O[H].[H+]
Status: approved, chemically balanced.

Enzymes curated in Swiss-Prot (3 proteins, 3 organisms):
- Aspergillus fumigatus (Neosartorya fumigata): ftmE (B9WZX4; experimental; PMID:19226505, PMID:24121553)
- Aspergillus fumigatus (strain ATCC MYA-4609 / CBS 101355 / FGSC A1100 / Af293) (Neosartorya fumigata): ftmE (Q4WAW8; experimental; PMID:19226505, PMID:24121553)
- Aspergillus fischeri (strain ATCC 1020 / DSM 3700 / CBS 544.65 / FGSC A1164 / JCM 1740 / NRRL 181 / WB 181) (Neosartorya fischeri): ftmE (A1DA63; by similarity)

Literature: PMID:19226505

Enzyme classification: EC 1.14.19.71, fumitremorgin C synthase
Cross-references: MetaCyc RXN-14415; KEGG R10416
Rhea entry RHEA:35963.
